HTR2A-mediated serotonin signaling via G-alpha-q (phospholipase c-activating, IP3, DAG) (Human).
Organism: Homo sapiens
Type: Gene Ontology causal activity model

Steps, upstream to downstream:
1. Gq/11-coupled serotonin receptor activity, enabled by HTR2A [PMID 35084960]
   input: GNAQ [PMID 35084960]
   occurs in: plasma membrane [PMID 15862800, PMID 18703043]
   part of: phospholipase C-activating serotonin receptor signaling pathway [PMID 35084960]
   small-molecule activator (+): serotonin(1+)
   directly positively regulates (+) step 2 (GNAQ G protein activity) [PMID 35084960]
2. G protein activity, enabled by GNAQ [PMID 37991948]
   occurs in: plasma membrane [PMID 19001095]
   part of: phospholipase C-activating serotonin receptor signaling pathway [PMID 37991948]
   directly positively regulates (+) step 3 (PLCB3 phosphatidylinositol-4,5-bisphosphate phospholipase C activity) [PMID 37991948]
3. phosphatidylinositol-4,5-bisphosphate phospholipase C activity, enabled by PLCB3 [PMID 9188725]
   occurs in: cytoplasm [PMID 29122926]
   output: 1D-myo-inositol 1,4,5-trisphosphate(6-) [PMID 9188725]; 1,2-diacyl-sn-glycerol [PMID 9188725]
   part of: phospholipase C-activating serotonin receptor signaling pathway [PMID 20966218]

Gene products: GNAQ, HTR2A, PLCB3